Automatic matches of the figure's words to Homo sapiens gene names (unchecked): STAT3, TLR4, MYD88, NOS2, DOK3, TYROBP, MS4A6A, TREM2

Caption: The diagram shows the activation of the TLR4 signalling pathway by LPS or by surrogate ligands such as Aß, and activation of STAT3 and NFKB through the adaptor MYD88. NFKB and STAT3 activate NOS2 (iNOS), acute phase responses, complement and other inflammatory processes. The DOK3, TYROBP, TREM2 complex regulates the interaction between LPS and TLR4 and is in turn modulated by У-secretase.
Paper: Integrated genomic approaches identify major pathways and upstream regulators in late onset Alzheimer’s disease. Xinzhong Li, et al. Sci Rep. 2015;5:12393. PMC4511863, Figure 6
Pathway figure: Integrated genomic approaches identify major pathways and upstream regulators in late onset Alzheimer’s disease
